dATP + H2O = 2-deoxyribose 5-triphosphate + adenine
Rhea reaction RHEA:77215

Left side:
- dATP [dATP(4−)]: CHEBI:61404; formula C10H12N5O12P3, charge -4; SMILES Nc1ncnc2c1ncn2[C@H]1C[C@H](O)[C@@H](COP(=O)([O-])OP(=O)([O-])OP(=O)([O-])[O-])O1
- H2O [water]: CHEBI:15377; formula H2O, charge 0; SMILES O
Right side:
- 2-deoxyribose 5-triphosphate [2-deoxyribose 5-triphosphate(4−)]: CHEBI:72943; formula C5H9O13P3, charge -4; SMILES O=P([O-])([O-])OP(=O)([O-])OP(=O)([O-])OC[C@H]1O[C@@H](O)C[C@@H]1O
- adenine: CHEBI:16708; formula C5H5N5, charge 0; SMILES Nc1ncnc2[nH]cnc12
Reaction SMILES (left to right): NC1=NC=NC2=C1N=CN2[C@H]1C[C@H](O)[C@@H](COP(=O)([O-])OP(=O)([O-])OP(=O)([O-])[O-])O1.[H]O[H]>>O=P([O-])([O-])OP(=O)([O-])OP(=O)([O-])OC[C@H]1O[C@@H](O)C[C@@H]1O.NC1=C2N=CNC2=NC=N1
Status: approved, chemically balanced.

Enzymes curated in Swiss-Prot (5 proteins, 5 organisms):
- Amphimedon queenslandica (Sponge): 109585858, Death domain-containing ATP nucleosidase (A0A1X7TVA9; physiological direction left-to-right; experimental; PMID:37595565)
- Escherichia coli (strain KTE188): cap17, ATP nucleosidase Cap17 (P0DX71; physiological direction left-to-right; experimental; PMID:37595565)
- Hyaloscypha variabilis (strain UAMH 11265 / GT02V1 / F) (Meliniomyces variabilis): L207DRAFT_509616, Nucleotide-binding leucine-rich repeat (NLR)-like protein (A0A2J6RX17; physiological direction left-to-right; experimental; PMID:37595565)
- Vibrio alginolyticus: dtcC, Detocs response regulatory ATP nucleosidase DtcC (P0DW70; physiological direction left-to-right; experimental; PMID:37595565)
- Escherichia coli: cap17, ATP nucleosidase Cap17 (P0DX75; physiological direction left-to-right; by similarity)

Literature: PMID:37595565
